Target: NRP2+PLXNA3
Organism: Homo sapiens
Identifier: complex of O60462_P51805

Regulation collected from pathway and interaction resources:
1. SEMA3F (Semaphorin-3F) acts on NRP2+PLXNA3 [CellChatDB, HPMR; PMID 27533782, 15721238]
2. SEMA3B (Semaphorin-3B) acts on NRP2+PLXNA3 [CellChatDB, Cellinker; PMID 27533782]
3. SEMA3C (Semaphorin-3C) acts on NRP2+PLXNA3 [CellChatDB, Cellinker; PMID 27533782]
4. SEMA3D (Semaphorin-3D) acts on NRP2+PLXNA3 [CellChatDB, Cellinker; PMID 27533782]
5. SEMA3G (Semaphorin-3G) acts on NRP2+PLXNA3 [CellChatDB, Cellinker; PMID 27533782]

Intercellular roles and location: adhesion, cell adhesion, cell surface, extracellular, intracellular, plasma membrane, plasma membrane transmembrane, receptor, transmembrane